Pantothenate and CoA Biosynthesis in Saccharomyces cerevisiae
Subsystem of Szappanos2011_GeneticInteractionNetwork_YeastMetabolism (BioModels MODEL1107190000), a genome-scale metabolic model of Saccharomyces cerevisiae. It holds 21 reactions and 14 genes.

- CoA + H2O => 2 H + Pantetheine 4 phosphate + Adenosine 3 5 bisphosphate in the mitochondria. acyl carrier protein synthase mitochondrial (EC 3, 3.6.1.-), encoded by PPT2 [YPL148C].
- ATP + H + Pantetheine 4 phosphate => Dephospho CoA + Diphosphate in the mitochondria. panthetheine phosphate adenylyltransferase (EC 2.7.7.3), no gene assigned.
- ATP + Dephospho CoA => ADP + CoA + H in the mitochondria. dephospho CoA kinase mitochondrial (EC 2.7.1.24), no gene assigned.
- 8 Amino 7 oxononanoate + S Adenosyl L methionine <=> S Adenosyl 4 methylthio 2 oxobutanoate + 7 8 Diaminononanoate in the cytosol. adenosylmethionine 8 amino 7 oxononanoate transaminase (EC 2.6.1.62), encoded by BIO3 [YNR058W].
- ATP + CO2 + 7 8 Diaminononanoate <=> ADP + Dethiobiotin + 3 H + Phosphate in the cytosol. dethiobiotin synthase (EC 6.3.3.3), encoded by BIO4 [YNR057C].
- Dethiobiotin + Sulfur S <=> Biotin + 2 H in the cytosol. biotin synthase (EC 2.8.1.6), encoded by BIO2 [YGR286C].
- ATP + Biotin + H => Biotinyl 5 AMP + Diphosphate in the cytosol. biotin acetyl CoA carboxylase ligase (EC 6.3.4.15), encoded by BPL1 [YDL141W].
- CoA + H2O => 2 H + Pantetheine 4 phosphate + Adenosine 3 5 bisphosphate in the peroxisome. CoA hydrolase peroxisomal (EC 3, 3.6.1.-), encoded by PCD1 [YLR151C].
- 2 Dehydropantoate + H + Nicotinamide adenine dinucleotide phosphate reduced => NADP+ + R Pantoate in the mitochondria. 2 dehydropantoate 2 reductase mitochondrial (EC 1.1.1.169), encoded by ILV5 [YLR355C].
- 3 Methyl 2 oxobutanoate + H2O + 5 10 Methylenetetrahydrofolate => 2 Dehydropantoate + 5 6 7 8 Tetrahydrofolate in the cytosol. 3 methyl 2 oxobutanoate hydroxymethyltransferase (EC 2.1.2.11), encoded by ECM31 [YBR176W].
- 2 Dehydropantoate + H + Nicotinamide adenine dinucleotide phosphate reduced => NADP+ + R Pantoate in the cytosol. 2 dehydropantoate 2 reductase (EC 1.1.1.169), encoded by PAN5 [YHR063C].
- beta Alanine + ATP + R Pantoate => AMP + H + R Pantothenate + Diphosphate in the cytosol. pantothenate synthase (EC 6.3.2.1), encoded by PAN6 [YIL145C].
- ATP + R Pantothenate => D 4 Phosphopantothenate + ADP + H in the cytosol. pantothenate kinase (EC 2.7.1.33), encoded by CAB1 [YDR531W].
- D 4 Phosphopantothenate + CTP + L Cysteine => N R 4 Phosphopantothenoyl L cysteine + CMP + H + Diphosphate in the cytosol. phosphopantothenate cysteine ligase (EC 6.3.2.5), no gene assigned.
- N R 4 Phosphopantothenoyl L cysteine + H => CO2 + Pantetheine 4 phosphate in the cytosol. phosphopantothenoylcysteine decarboxylase (EC 4.1.1.36), no gene assigned.
- ATP + H + Pantetheine 4 phosphate => Dephospho CoA + Diphosphate in the cytosol. pantetheine phosphate adenylyltransferase (EC 2.7.7.3), no gene assigned.
- ATP + Dephospho CoA => ADP + CoA + H in the cytosol. dephospho CoA kinase (EC 2.7.1.24), no gene assigned.
- N1 Acetylspermine + H2O + O2 => N1 Acetylspermidine + 3 Aminopropanal + Hydrogen peroxide in the cytosol. poylamine oxidase (EC 1.5.3.11), encoded by FMS1 [YMR020W].
- N1 Acetylspermidine + H2O + O2 => 3 Aminopropanal + N Acetylputrescine + Hydrogen peroxide in the cytosol. polyamine oxidase (EC 1.5.3.11), encoded by FMS1 [YMR020W].
- 3 Aminopropanal + H2O + NAD+ => beta Alanine + 2 H + Nicotinamide adenine dinucleotide reduced in the cytosol. aldehyde dehydrogenase 3 aminopropanal NAD (EC 1.2.1.39), encoded by ALD2 [YMR170C] or ALD3 [YMR169C].
- H2O + O2 + Spermine => 3 Aminopropanal + Hydrogen peroxide + Spermidine in the cytosol. poylamine oxidase (EC 1.5.3.11), encoded by FMS1 [YMR020W].